# 1,2-Dihydroxymint lactone
KEGG compound C09853

Properties:
Formula: C10H14O4
Exact mass: 198.0892
Mol weight: 198.22

Cross-references:
CAS: 168029-69-4
PubChem: 12040
KNApSAcK: C00003041
NIKKAJI: J2.771.232K
